Alphavirus structral polyprotein
KEGG ortholog K19288
Symbol: p130

Pathways:
* Viral genome structure (map03230)
* Virion - Flavivirus and Alphavirus (map03264)

Functional classification:
* KEGG Orthology (KO) > Brite Hierarchies > Protein families: signaling and cellular processes > Glycosaminoglycan binding proteins
* KEGG Orthology (KO) > Brite Hierarchies > Viral protein families > Viral proteins
* KEGG Orthology (KO) > Brite Hierarchies > Viral protein families > Viral fusion proteins
* Glycosaminoglycan binding proteins > Heparan sulfate / Heparin > Microbial pathogens
* Viral proteins > +ssRNA viruses > Alphavirus
* Viral fusion proteins > Class II fusion proteins > Togaviridae
* Virus entry [br03220.html] > Viral entry protein - non-protein receptor interactions

References:
* Rice CM and Strauss JH. Nucleotide sequence of the 26S mRNA of Sindbis virus and deduced sequence of the encoded virus structural proteins. Proc Natl Acad Sci U S A 78:2062-6 (1981) PMID:6941270
* Ivanova L and Schlesinger MJ. Site-directed mutations in the Sindbis virus E2 glycoprotein identify palmitoylation sites and affect virus budding. J Virol 67:2546-51 (1993) PMID:8474160
